erastin (part 1 of 3)
Homo sapiens, Comparative Toxicogenomics Database, MeSH C477224

Erastin results in increased expression of mRNA:
- ARID3A, CEBPD, CHST4, GABARAPL1, HMGA2, HMOX1, KRT5, MB, RNASEL, SAA1, SLPI (PMID 38115220)
- PTGS2 (PMID 24439385)
- SESN2 (PMID 31323261)
- SIRT3 (PMID 39291655)
- SLC7A11 (PMID 38641223)

Erastin results in increased expression of protein:
- ACSL4, ATF4, CHAC1, DDIT3 (PMID 38670420)
- H2AX, HMOX1, NFE2L2 (PMID 30804470)
- SESN2, SLC40A1, TFRC (PMID 31323261)
- GSK3B (PMID 38014886)
- SIRT3 (PMID 39291655)
- SLC7A11 (PMID 38641223)

Erastin results in decreased expression of protein:
- FASN, SREBF1 (PMID 39309439)
- VDAC2, VDAC3 (PMID 17568748)
- GPX4 (PMID 31323261)
- MKI67 (PMID 35234341)
- NFE2L2 (PMID 38014886)
- SLC7A11 (PMID 34785303)

Erastin results in increased expression of mRNA alternative form:
- ACRBP, COL1A2, DTL, MSH2, SC5D (PMID 35234341)

Erastin results in decreased expression of mRNA alternative form:
- BGN, TAF1A, TIMP1, WDR41 (PMID 35234341)

Erastin results in decreased expression of mRNA:
- PECAM1, VEGFA, VWF (PMID 38727095)

Erastin results in increased cleavage of protein:
- CASP3, PARP1 (PMID 38641223)

Erastin results in increased phosphorylation of protein:
- MAPK1, MAPK3 (PMID 30804470)

Erastin analog results in increased expression of mRNA:
- PTGS2 (PMID 24439385)

Erastin analog binds to protein:
- VDAC2 (PMID 17568748)

Interactions in context:
- leonurine inhibits the reaction [erastin results in increased expression of ACSL4 protein] (PMID 38670420)
- AHR protein affects the reaction [erastin results in increased expression of SLC7A11 mRNA] (PMID 38641223)
- AHR protein affects the reaction [erastin results in increased expression of SLC7A11 protein] (PMID 38641223)
- AHR protein affects the reaction [[indol-3-yl pyruvic acid co-treated with erastin] results in increased expression of SLC7A11 protein] (PMID 38641223)
- AHR protein affects the susceptibility to erastin (PMID 38641223)
- AR protein affects the susceptibility to erastin (PMID 39309439)
- Doxycycline promotes the reaction [erastin results in increased expression of ARID3A mRNA] (PMID 38115220)
- leonurine inhibits the reaction [erastin results in increased expression of ATF4 protein] (PMID 38670420)
- BGN mRNA alternative form inhibits the reaction [erastin results in decreased expression of MKI67 protein] (PMID 35234341)
- erastin inhibits the reaction [[Antineoplastic Agents, Immunological results in decreased susceptibility to Antineoplastic Agents, Immunological] which results in increased expression of BGN mRNA alternative form] (PMID 35234341)
- 2-methyl-2H-pyrazole-3-carboxylic acid (2-methyl-4-o-tolylazophenyl)amide promotes the reaction [erastin results in increased cleavage of CASP3 protein] (PMID 38641223)
- Doxycycline promotes the reaction [erastin results in increased expression of CEBPD mRNA] (PMID 38115220)
- leonurine inhibits the reaction [erastin results in increased expression of CHAC1 protein] (PMID 38670420)
- Doxycycline promotes the reaction [erastin results in increased expression of CHST4 mRNA] (PMID 38115220)
- [Doxycycline co-treated with erastin] results in increased expression of CITED2 mRNA (PMID 38115220)
- erastin affects the reaction [CYP2E1 protein affects the susceptibility to Ethanol] (PMID 33017621)
- leonurine inhibits the reaction [erastin results in increased expression of DDIT3 protein] (PMID 38670420)
- erastin results in increased expression of and results in increased phosphorylation of EIF2AK3 protein (PMID 38670420)
- leonurine inhibits the reaction [erastin results in increased expression of EIF2AK3 protein] (PMID 38670420)
- erastin results in increased expression of and results in increased phosphorylation of EIF2S1 protein (PMID 38670420)
- leonurine inhibits the reaction [erastin results in increased expression of and results in increased phosphorylation of EIF2S1 protein] (PMID 38670420)
- FASN protein affects the susceptibility to erastin (PMID 39309439)
- FH protein results in decreased susceptibility to erastin (PMID 29917289)
- bafilomycin A1 affects the reaction [[PRKD2 protein affects the susceptibility to erastin] which affects the expression of FTH1 protein] (PMID 37951334)
- Chloroquine affects the reaction [[PRKD2 protein affects the susceptibility to erastin] which affects the expression of FTH1 protein] (PMID 37951334)
- [PRKD2 protein affects the susceptibility to erastin] which affects the expression of FTH1 protein (PMID 37951334)
- bafilomycin A1 affects the reaction [[PRKD2 protein affects the susceptibility to erastin] which affects the expression of FTL protein] (PMID 37951334)
- Chloroquine affects the reaction [[PRKD2 protein affects the susceptibility to erastin] which affects the expression of FTL protein] (PMID 37951334)
- [PRKD2 protein affects the susceptibility to erastin] which affects the expression of FTL protein (PMID 37951334)
- Doxycycline promotes the reaction [erastin results in increased expression of GABARAPL1 mRNA] (PMID 38115220)
- GJA1 protein affects the reaction [erastin results in decreased expression of GPX4 protein] (PMID 34785303)
- GJA1 protein affects the reaction [erastin results in decreased expression of SLC7A11 protein] (PMID 34785303)
- astaxanthine inhibits the reaction [erastin results in decreased expression of GPX4 protein] (PMID 37648051)
- ferrostatin-1 inhibits the reaction [erastin results in decreased expression of GPX4 protein] (PMID 37648051)
- gap 27 peptide inhibits the reaction [erastin results in decreased expression of GPX4 protein] (PMID 34785303)
- SESN1 protein inhibits the reaction [erastin results in decreased expression of GPX4 protein] (PMID 31323261)
- cordycepin inhibits the reaction [erastin results in increased expression of GSK3B protein] (PMID 38014886)
- Doxycycline promotes the reaction [erastin results in increased expression of HMGA2 mRNA] (PMID 38115220)
- 2-(5-benzo(1,3)dioxol-5-yl-2-tert-butyl-3H-imidazol-4-yl)-6-methylpyridine hydrochloride promotes the reaction [erastin results in increased expression of HMOX1 protein] (PMID 30804470)
- [4-(5-benzo(1,3)dioxol-5-yl-4-pyridin-2-yl-1H-imidazol-2-yl)benzamide co-treated with erastin] results in increased expression of HMOX1 protein (PMID 30804470)
- [6,7-dimethyl-2-(2E)-3-(1-methyl-2-phenyl-1H-pyrrolo(2,3-b)pyridin-3-yl-prop-2-enoyl)-1,2,3,4-tetrahydroisoquinoline hydrochloride co-treated with erastin] results in increased expression of HMOX1 protein (PMID 30804470)
- Doxycycline promotes the reaction [erastin results in increased expression of HMOX1 mRNA] (PMID 38115220)
- HMOX1 protein results in increased susceptibility to erastin (PMID 38115220)
- KEAP1 protein affects the reaction [erastin results in increased expression of HMOX1 protein] (PMID 30804470)
- NFE2L2 protein affects the reaction [2-(5-benzo(1,3)dioxol-5-yl-2-tert-butyl-3H-imidazol-4-yl)-6-methylpyridine hydrochloride promotes the reaction [erastin results in increased expression of HMOX1 protein]] (PMID 30804470)
- NFE2L2 protein affects the reaction [erastin results in increased expression of HMOX1 protein] (PMID 30804470)
- HRAS protein modified form results in increased susceptibility to erastin (PMID 17568748)
- Doxycycline promotes the reaction [erastin results in increased expression of KRT5 mRNA] (PMID 38115220)
- U 0126 inhibits the reaction [erastin results in increased phosphorylation of MAPK1 protein] (PMID 30804470)
- U 0126 inhibits the reaction [erastin results in increased phosphorylation of MAPK3 protein] (PMID 30804470)
- Doxycycline promotes the reaction [erastin results in increased expression of MB mRNA] (PMID 38115220)
- MB protein results in increased susceptibility to erastin (PMID 38115220)
- bafilomycin A1 affects the reaction [[PRKD2 protein affects the susceptibility to erastin] which affects the expression of NCOA4 protein] (PMID 37951334)
- Chloroquine affects the reaction [[PRKD2 protein affects the susceptibility to erastin] which affects the expression of NCOA4 protein] (PMID 37951334)
- [PRKD2 protein affects the susceptibility to erastin] which affects the expression of NCOA4 protein (PMID 37951334)
- [2-(5-benzo(1,3)dioxol-5-yl-2-tert-butyl-3H-imidazol-4-yl)-6-methylpyridine hydrochloride co-treated with erastin] results in increased expression of NFE2L2 protein (PMID 30804470)
- [4-(5-benzo(1,3)dioxol-5-yl-4-pyridin-2-yl-1H-imidazol-2-yl)benzamide co-treated with erastin] results in increased expression of NFE2L2 protein (PMID 30804470)
- [6,7-dimethyl-2-(2E)-3-(1-methyl-2-phenyl-1H-pyrrolo(2,3-b)pyridin-3-yl-prop-2-enoyl)-1,2,3,4-tetrahydroisoquinoline hydrochloride co-treated with erastin] results in increased expression of NFE2L2 protein (PMID 30804470)
- cordycepin inhibits the reaction [erastin results in decreased expression of NFE2L2 protein] (PMID 38014886)
- NFE2L2 protein affects the reaction [erastin results in increased expression of SESN2 protein] (PMID 31323261)
- NFE2L2 protein affects the susceptibility to erastin (PMID 38636790)
- 2-methyl-2H-pyrazole-3-carboxylic acid (2-methyl-4-o-tolylazophenyl)amide promotes the reaction [erastin results in increased cleavage of PARP1 protein] (PMID 38641223)
- picein inhibits the reaction [erastin results in decreased expression of PECAM1 mRNA] (PMID 38727095)
- PRKD2 protein affects the susceptibility to erastin (PMID 37951334)
- PRKD2 protein affects the susceptibility to [erastin co-treated with bafilomycin A1] (PMID 37951334)
- [PRKD2 protein affects the susceptibility to [erastin co-treated with bafilomycin A1]] which affects the abundance of Malondialdehyde (PMID 37951334)
- [PRKD2 protein affects the susceptibility to erastin] which affects the abundance of Malondialdehyde (PMID 37951334)
- Vitamin E inhibits the reaction [erastin analog results in increased expression of PTGS2 mRNA] (PMID 24439385)
- Doxycycline promotes the reaction [erastin results in increased expression of RNASEL mRNA] (PMID 38115220)
- [Doxycycline co-treated with erastin] results in increased expression of RNF38 mRNA (PMID 38115220)
- Doxycycline promotes the reaction [erastin results in increased expression of SAA1 mRNA] (PMID 38115220)
- Acetylcysteine inhibits the reaction [erastin results in increased expression of SESN2 protein] (PMID 31323261)
- Butylated Hydroxyanisole inhibits the reaction [erastin results in increased expression of SESN2 protein] (PMID 31323261)
- Dactinomycin inhibits the reaction [erastin results in increased expression of SESN2 mRNA] (PMID 31323261)
- Deferoxamine inhibits the reaction [erastin results in increased expression of SESN2 protein] (PMID 31323261)
- diphenyleneiodonium inhibits the reaction [erastin results in increased expression of SESN2 protein] (PMID 31323261)
- ferrostatin-1 inhibits the reaction [erastin results in increased expression of SESN2 protein] (PMID 31323261)
- Deferoxamine inhibits the reaction [erastin results in increased expression of SIRT3 mRNA] (PMID 39291655)
- Deferoxamine inhibits the reaction [erastin results in increased expression of SIRT3 protein] (PMID 39291655)
- ferrostatin-1 inhibits the reaction [erastin results in increased expression of SIRT3 mRNA] (PMID 39291655)
- ferrostatin-1 inhibits the reaction [erastin results in increased expression of SIRT3 protein] (PMID 39291655)
- 2-methyl-2H-pyrazole-3-carboxylic acid (2-methyl-4-o-tolylazophenyl)amide inhibits the reaction [erastin results in increased expression of SLC7A11 protein] (PMID 38641223)
- 2-methyl-2H-pyrazole-3-carboxylic acid (2-methyl-4-o-tolylazophenyl)amide inhibits the reaction [[indol-3-yl pyruvic acid co-treated with erastin] results in increased expression of SLC7A11 protein] (PMID 38641223)
- gap 27 peptide inhibits the reaction [erastin results in decreased expression of SLC7A11 protein] (PMID 34785303)
- [indol-3-yl pyruvic acid co-treated with erastin] results in increased expression of SLC7A11 protein (PMID 38641223)
- Doxycycline promotes the reaction [erastin results in increased expression of SLPI mRNA] (PMID 38115220)
- TXNRD1 protein affects the susceptibility to erastin (PMID 38636790)
- VDAC3 protein affects the susceptibility to erastin (PMID 17568748)
- picein inhibits the reaction [erastin results in decreased expression of VEGFA mRNA] (PMID 38727095)
- picein inhibits the reaction [erastin results in decreased expression of VWF mRNA] (PMID 38727095)

Effects on cell and tissue processes:
- erastin results in increased angiogenesis, in Human Umbilical Vein Endothelial Cells (PMID 38727095)
- picein inhibits the reaction [erastin results in increased angiogenesis], in Human Umbilical Vein Endothelial Cells (PMID 38727095)
- 2-(5-benzo(1,3)dioxol-5-yl-2-tert-butyl-3H-imidazol-4-yl)-6-methylpyridine hydrochloride inhibits the reaction [erastin results in increased apoptotic process], in Kidney Tubules, Proximal, Cell Line, Transformed (PMID 30804470)
- 4-(5-benzo(1,3)dioxol-5-yl-4-pyridin-2-yl-1H-imidazol-2-yl)benzamide inhibits the reaction [erastin results in increased apoptotic process], in Kidney Tubules, Proximal, Cell Line, Transformed (PMID 30804470)
- astaxanthine inhibits the reaction [erastin results in increased apoptotic process], in Lens, Crystalline, Epithelial Cells, Cell Line (PMID 37648051)
- erastin results in increased apoptotic process, in Lens, Crystalline, Epithelial Cells, Cell Line (PMID 37648051)
- erastin results in increased apoptotic process, in Kidney Tubules, Proximal, Cell Line, Transformed (PMID 30804470)
- ferrostatin-1 inhibits the reaction [erastin results in increased apoptotic process], in Lens, Crystalline, Epithelial Cells, Cell Line (PMID 37648051)
- erastin results in increased cell chemotaxis, in Human Umbilical Vein Endothelial Cells (PMID 38727095)
- picein inhibits the reaction [erastin results in increased cell chemotaxis], in Human Umbilical Vein Endothelial Cells (PMID 38727095)
- 2-hydroxy-1-naphthylaldehyde isonicotinoyl hydrazone inhibits the reaction [erastin results in increased cell death], in Fibroblasts, Cell Line, Tumor (PMID 18355723)
- 4-hydroxybenzoic acid inhibits the reaction [erastin results in increased cell death], in Hep G2 Cells (PMID 39389441)
- alpha-Tocopherol inhibits the reaction [erastin results in increased cell death], in Fibroblasts, Cell Line, Tumor (PMID 17568748)
- beta Carotene inhibits the reaction [erastin results in increased cell death], in Fibroblasts, Cell Line, Tumor (PMID 17568748)
- BRAF protein affects the reaction [erastin results in increased cell death], in Muscles, Cell Line, Tumor (PMID 17568748)
- Butylated Hydroxytoluene inhibits the reaction [erastin results in increased cell death], in Fibroblasts, Cell Line, Tumor (PMID 17568748)
- Butylated Hydroxytoluene inhibits the reaction [erastin results in increased cell death], in Connective Tissue, Cell Line, Tumor (PMID 17568748)
- Cycloheximide inhibits the reaction [erastin results in increased cell death], in Connective Tissue, Cell Line, Tumor (PMID 18355723)
- Deferoxamine inhibits the reaction [erastin results in increased cell death], in Connective Tissue, Cell Line, Tumor (PMID 18355723)
- erastin affects the reaction [[CYP2E1 protein affects the susceptibility to Ethanol] which affects cell death], in Hep G2 Cells (PMID 33017621)
- erastin analog results in increased cell death, in Fibroblasts, Cell Line, Tumor (PMID 17568748)
- erastin results in increased cell death, in Connective Tissue, Cell Line, Tumor (PMID 17568748, 18355723)
- erastin results in increased cell death, in Fibroblasts, Cell Line, Tumor (PMID 17568748)
- erastin results in increased cell death, in Lung, Cell Line, Tumor (PMID 17568748)
- erastin results in increased cell death, in Muscles, Cell Line, Tumor (PMID 17568748)
- erastin results in increased cell death, in Hep G2 Cells (PMID 39389441)
- FTH1 protein affects the reaction [[PRKD2 protein affects the susceptibility to erastin] which affects cell death], in A549 Cells (PMID 37951334)
- Glutathione inhibits the reaction [erastin results in increased cell death], in Connective Tissue, Cell Line, Tumor (PMID 17568748)
- KRAS protein affects the reaction [erastin results in increased cell death], in Lung, Cell Line, Tumor (PMID 17568748)
- [PRKD2 protein affects the susceptibility to erastin] which affects cell death, in A549 Cells (PMID 37951334)
- [PRKD2 protein affects the susceptibility to erastin] which affects cell death, in Lung, Cell Line, Tumor (PMID 37951334)
- SU 6656 inhibits the reaction [erastin results in increased cell death], in Connective Tissue, Cell Line, Tumor (PMID 18355723)
- TFRC protein affects the reaction [erastin results in increased cell death], in Fibroblasts, Cell Line, Tumor (PMID 18355723)
- U 0126 inhibits the reaction [erastin results in increased cell death], in Connective Tissue, Cell Line, Tumor (PMID 18355723)
- U 0126 inhibits the reaction [erastin results in increased cell death], in Fibroblasts, Cell Line, Tumor (PMID 17568748)
- VDAC2 protein affects the reaction [erastin results in increased cell death], in Connective Tissue, Cell Line, Tumor (PMID 17568748)
- VDAC3 protein affects the reaction [erastin results in increased cell death], in Connective Tissue, Cell Line, Tumor (PMID 17568748, 18355723)
- Vitamin E inhibits the reaction [erastin results in increased cell death], in Connective Tissue, Cell Line, Tumor (PMID 17568748, 18355723)
- 2-hydroxy-1-naphthylaldehyde isonicotinoyl hydrazone inhibits the reaction [erastin results in decreased cell growth], in Fibroblasts, Cell Line, Tumor (PMID 18355723)
- acetovanillone inhibits the reaction [erastin results in decreased cell growth], in Dopaminergic Neurons, Cell Line, Tumor (PMID 30797899)
- Acetylcysteine inhibits the reaction [erastin results in decreased cell growth], in Bone and Bones, Cell Line, Tumor (PMID 24439385)
- alpha-Tocopherol inhibits the reaction [erastin results in decreased cell growth], in Fibroblasts, Cell Line, Tumor (PMID 17568748)
- beta Carotene inhibits the reaction [erastin results in decreased cell growth], in Fibroblasts, Cell Line, Tumor (PMID 17568748)
- BRAF protein affects the reaction [erastin results in decreased cell growth], in Muscles, Cell Line, Tumor (PMID 17568748)
- Butylated Hydroxytoluene inhibits the reaction [erastin results in decreased cell growth], in Fibroblasts, Cell Line, Tumor (PMID 17568748)
- Butylated Hydroxytoluene inhibits the reaction [erastin results in decreased cell growth], in Connective Tissue, Cell Line, Tumor (PMID 17568748)
- Cycloheximide inhibits the reaction [erastin results in decreased cell growth], in Connective Tissue, Cell Line, Tumor (PMID 18355723)
- Deferoxamine inhibits the reaction [erastin results in decreased cell growth], in Kidney, Cell Line, Tumor (PMID 29917289)
- Deferoxamine inhibits the reaction [erastin results in decreased cell growth], in Connective Tissue, Cell Line, Tumor (PMID 18355723)
- Dimethyl Fumarate promotes the reaction [erastin results in decreased cell growth], in Kidney, Cell Line, Tumor (PMID 29917289)
- [Dimethyl Fumarate results in increased susceptibility to erastin] which results in decreased cell growth, in Kidney, Cell Line (PMID 29917289)
- [Dimethyl Fumarate results in increased susceptibility to erastin] which results in decreased cell growth, in Kidney, Cell Line, Tumor (PMID 29917289)
- erastin analog results in decreased cell growth, in Connective Tissue, Cell Line, Tumor (PMID 24439385)
- erastin analog results in decreased cell growth, in Fibroblasts, Cell Line, Tumor (PMID 17568748)
- erastin results in decreased cell growth, in Kidney, Cell Line, Tumor (PMID 24439385, 29917289)
- erastin results in decreased cell growth, in Connective Tissue, Cell Line, Tumor (PMID 17568748, 18355723, 29917289)
- erastin results in decreased cell growth, in Bone and Bones, Cell Line, Tumor (PMID 24439385)
- erastin results in decreased cell growth, in B-Lymphocytes, Cell Line, Tumor (PMID 24439385)
- erastin results in decreased cell growth, in Fibroblasts, Cell Line, Tumor (PMID 17568748)
- erastin results in decreased cell growth, in Lung, Cell Line, Tumor (PMID 17568748)
- erastin results in decreased cell growth, in Muscles, Cell Line, Tumor (PMID 17568748)
- erastin results in decreased cell growth, in Dopaminergic Neurons, Cell Line, Tumor (PMID 30797899)
- FH protein affects the reaction [erastin results in decreased cell growth], in Connective Tissue, Cell Line, Tumor (PMID 29917289)
- Glutathione inhibits the reaction [erastin results in decreased cell growth], in Bone and Bones, Cell Line, Tumor (PMID 24439385)
- Glutathione inhibits the reaction [erastin results in decreased cell growth], in Connective Tissue, Cell Line, Tumor (PMID 17568748)
- KRAS protein affects the reaction [erastin results in decreased cell growth], in Lung, Cell Line, Tumor (PMID 17568748)
- SU 6656 inhibits the reaction [erastin results in decreased cell growth], in Connective Tissue, Cell Line, Tumor (PMID 18355723)
- TFRC protein affects the reaction [erastin results in decreased cell growth], in Fibroblasts, Cell Line, Tumor (PMID 18355723)
- U 0126 inhibits the reaction [erastin results in decreased cell growth], in Connective Tissue, Cell Line, Tumor (PMID 18355723)
- U 0126 inhibits the reaction [erastin results in decreased cell growth], in Fibroblasts, Cell Line, Tumor (PMID 17568748)
- VDAC2 protein affects the reaction [erastin results in decreased cell growth], in Connective Tissue, Cell Line, Tumor (PMID 17568748)
- VDAC3 protein affects the reaction [erastin results in decreased cell growth], in Connective Tissue, Cell Line, Tumor (PMID 17568748, 18355723)
- Vitamin E inhibits the reaction [erastin results in decreased cell growth], in Kidney, Cell Line, Tumor (PMID 24439385)
- Vitamin E inhibits the reaction [erastin results in decreased cell growth], in Connective Tissue, Cell Line, Tumor (PMID 17568748, 18355723)
- darolutamide promotes the reaction [erastin results in decreased cell population proliferation], in Prostate, Cell Line, Tumor (PMID 39309439)
- erastin promotes the reaction [darolutamide results in decreased cell population proliferation], in Prostate, Cell Line, Tumor (PMID 39309439)
- erastin results in decreased cell population proliferation, in Prostate, Cell Line, Tumor (PMID 39309439)
- erastin results in decreased cell population proliferation, in Human Umbilical Vein Endothelial Cells (PMID 38727095)
- erastin results in decreased cell population proliferation, in Hep G2 Cells (PMID 39983889)
- NNMT protein affects the reaction [erastin results in decreased cell population proliferation], in Hep G2 Cells (PMID 39983889)
- picein inhibits the reaction [erastin results in decreased cell population proliferation], in Human Umbilical Vein Endothelial Cells (PMID 38727095)
- astaxanthine inhibits the reaction [[erastin affects cellular iron ion homeostasis] which results in increased abundance of Iron], in Lens, Crystalline, Epithelial Cells, Cell Line (PMID 37648051)
- astaxanthine inhibits the reaction [[erastin affects cellular iron ion homeostasis] which results in increased abundance of Iron], in Lens, Crystalline, Epithelial Cells, Cell Line, Mitochondria (PMID 37648051)
- [cobaltous chloride results in decreased abundance of Oxygen] inhibits the reaction [[erastin affects cellular iron ion homeostasis] which results in increased abundance of Iron], in Cervix Uteri, Cell Line, Tumor (PMID 38727079)
- [cobaltous chloride results in decreased abundance of Oxygen] inhibits the reaction [[erastin affects cellular iron ion homeostasis] which results in increased abundance of Iron], in HeLa Cells (PMID 38727079)
- erastin affects cellular iron ion homeostasis, in Lens, Crystalline, Epithelial Cells, Cell Line (PMID 37648051)
- erastin affects cellular iron ion homeostasis, in Lens, Crystalline, Epithelial Cells, Cell Line, Mitochondria (PMID 37648051)
